Reaction: 2 H(+) + 5-enolpyruvoyl-6-hydroxy-2-succinyl-cyclohex-3-ene-1-carboxylate = pyruvate + 2-succinyl-6-hydroxycyclohexa-2,4-diene-1-carboxylic acid
Mass and charge balanced.

The same reaction in each source database:
- BiGG: 2-Succinyl-6-hydroxy-2,4-cyclohexadiene-1-carboxylate + Pyruvate = 2-succinyl-5-enolpyruvyl-6-hydroxy-3-cyclohexene-1-carboxylate
- VMH: 2-Succinyl-5-enolpyruvyl-6-hydroxy-3-cyclohexene-1-carboxylate => Pyruvate + 2-Succinyl-6-hydroxy-2,4-cyclohexadiene-1-carboxylate

Names: 2-succinyl-6-hydroxy-2,4-cyclohexadiene 1-carboxylate synthase; 2-succinyl-6-hydroxy-2,4-cyclohexadiene-1-carboxylate synthase
EC numbers: 4.2.99.20 (2-succinyl-6-hydroxy-2,4-cyclohexadiene-1-carboxylate synthase)
Source identifiers: BiGG SHCHCS3, VMH SHCHCS3
MetaNetX MNXR150167
